# mucin-22
KEGG ortholog K24296
Symbol: MUC22

[Functional classification]
* KEGG Orthology (KO) > Brite Hierarchies > Protein families: genetic information processing > Membrane trafficking
* Membrane trafficking > Others > Mucins > Membrane bound mucins

[Genes in model organisms]
* Homo sapiens (human): MUC22

[References]
* Hijikata M et al. Molecular cloning of two novel mucin-like genes in the disease-susceptibility locus for diffuse panbronchiolitis. Hum Genet 129:117-28 (2011) PMID:20981447
